Reaction: UTP:alpha-D-glucose-1-phosphate uridylyltransferase
KEGG reaction R00289

Equation
UTP + D-Glucose 1-phosphate <=> Diphosphate + UDP-glucose

Compounds
- Diphosphate (C00013, H4P2O7)
- UDP-glucose (C00029, C15H24N2O17P2)
- UTP (C00075, C9H15N2O15P3)
- D-Glucose 1-phosphate (C00103, C6H13O9P)

Substrate-product pairs
- UDP-glucose / D-Glucose 1-phosphate (RC00002)

Pathways
- Pentose and glucuronate interconversions (map00040)
- Galactose metabolism (map00052)
- Starch and sucrose metabolism (map00500)
- Amino sugar and nucleotide sugar metabolism (map00520)
- Biosynthesis of various nucleotide sugars (map00541)
- Glycerolipid metabolism (map00561)
- Sulfoquinovose metabolism (map00566)
- Metabolic pathways (map01100)
- Biosynthesis of secondary metabolites (map01110)
- Microbial metabolism in diverse environments (map01120)
- Biosynthesis of cofactors (map01240)
- Biosynthesis of nucleotide sugars (map01250)

Modules
- Ascorbate biosynthesis, animals, glucose-1P => ascorbate (M00129)
- UDP-Glc biosynthesis, Glc => UDP-Glc (M00549)
- Glycogen biosynthesis, glucose-1P => glycogen/starch (M00854)
- Sulfoquinovosyldiacylglycerol (SQDG) biosynthesis, glucose-1P => SQDG (M01048)

Enzymes
- UTP-monosaccharide-1-phosphate uridylyltransferase (EC 2.7.7.64)
- UTP---glucose-1-phosphate uridylyltransferase (EC 2.7.7.9)

Orthologs
- UTP--glucose-1-phosphate uridylyltransferase (UGP2, galU, K00963): human UGP2; budding yeast YHL012W, UGP1; Arabidopsis UGP1, UGP2; E. coli galU, galF
- UDP-sugar pyrophosphorylase (USP, K12447): Arabidopsis USP
- UTP---glucose-1-phosphate uridylyltransferase (UGP3, K22920): Arabidopsis UGP3
- UTP---glucose-1-phosphate uridylyltransferase (cugP, K28660)

Cross-references
- RHEA: 19892
